Organism: Homo sapiens
Source: Ramilowski location, location

Members (123):
1. ABCF1, ACIN1, AHCTF1, AK6, ANKRD28, ANXA11, APTX, ATF7, BOP1, CBFA2T3, CDC14B, CDKN2AIP, CHEK2, CHTOP, CIRBP, CPSF1, CTCF, DAG1, DAXX, DHX33, DIS3, E4F1, ESF1, FBXW7, FEN1, FYTTD1, GEMIN5, GEMIN6, GEMIN7, GZF1, HAND1, HAT1, HLTF, HNRNPA2B1, HNRNPF, HNRNPH1, HNRNPH2, HNRNPK, HNRNPL, HNRNPR, IVNS1ABP, JMJD6, KAT6A, KAT7, KDM2A, KRT8, LARP7, LAS1L, LIN9, LORICRIN
2. LRPPRC, LUC7L2, MAU2, MCL1, MDM2, MYC, MYO1C, NMD3, NOC2L, NPAP1, NPM1, NUDT16, NXF1, NXF2B, OGG1, PELP1, PES1, PHAX, PHF13, PML, PPID, PPP1CA, PPP1CB, PPP1CC, PRMT1, PRPF19, PRPF6, PYHIN1, PYM1, RBM11, RBM15B, RBM19, RECQL5, RIOX1, RNF169, RNF4, RTCA, RTF1, RUVBL1, RUVBL2, RYBP, SBDS, SENP3, SET, SETX, SHQ1, SIRT6, SNRNP70, SPATA24, SRRT
3. SRSF2, SURF6, SYMPK, SYNCRIP, SYNE2, TERT, TEX10, THAP1, THOC1, TOP1, TOP2A, TRIP12, UBN1, USP28, VPS25, WDHD1, WDR12, WDR18, WRN, WT1, XPO1, ZBTB42, ZCRB1

Category: nucleoplasm